D-Galactaro-1,5-lactone
KEGG compound C20889

Properties:
  Formula: C6H8O7
  Exact mass: 192.0270
  Mol weight: 192.12

Reactions:
  D-Galacturonate + NAD+ <=> D-Galactaro-1,5-lactone + NADH + H+ (R10841, EC 1.1.1.203)
  D-Galactaro-1,5-lactone <=> D-Galactaro-1,4-lactone (R10846, EC 5.4.1.4)

Pathways:
  Ascorbate and aldarate metabolism (map00053)
  Metabolic pathways (map01100)

Cross-references:
  PubChem: 254741352
  PDB-CCD: 15L[PDBj]
